Brilaroxazine (USAN/INN)
KEGG drug D12813

## Properties
  Formula: C22H25Cl2N3O3
  Exact mass: 449.1273
  Mol weight: 450.35

## Efficacy
  Antipsychotic, Dopamine receptor partial agonist

## Targets
  DRD2

## Pathways of the targets
  Neuroactive ligand-receptor interaction (hsa04080)
  Dopaminergic synapse (hsa04728)

## Classification
  Target-based classification of drugs > G Protein-coupled receptors > Rhodopsin family > Dopamine > DRD2

## Comment
  Treatment of schizophrenia
  Chemical structure group: DG03296

## Cross-references
  CAS: 1239729-06-6
  PubChem: 497621226
